One subsystem of iY75_1357, a genome-scale metabolic model of Escherichia coli str. K-12 substr. W3110: 71 reactions and 56 genes.

1. Enterobacterial common antigen transferase (flippase, cytoplasm to periplasm)
   Undecaprenyl-diphospho N-acetylglucosamine-N-acetylmannosaminuronate-N-acetamido-4,6-dideoxy-D-galactose [cytosol] -> Undecaprenyl-diphospho N-acetylglucosamine-N-acetylmannosaminuronate-N-acetamido-4,6-dideoxy-D-galactose [periplasm]
   Genes: Y7U_RS18100

2. Enterobacterial common antigen polymerase (periplasm)
   (enterobacterial common antigen)x3 undecaprenyl-diphosphate + Undecaprenyl-diphospho N-acetylglucosamine-N-acetylmannosaminuronate-N-acetamido-4,6-dideoxy-D-galactose -> (enterobacterial common antigen)x4 undecaprenyl-diphosphate + H+ + Undecaprenyl diphosphate  (periplasm)
   Genes: Y7U_RS18090 and Y7U_RS18135

3. Enterobacterial common antigen (x4) O-antigen ligase (periplasm)
   Core oligosaccharide lipid A + (enterobacterial common antigen)x4 undecaprenyl-diphosphate -> (enterobacterial common antigen)x4 core oligosaccharide lipid A + H+ + Undecaprenyl diphosphate  (periplasm)
   Genes: Y7U_RS19005

4. Enterobacterial common antigen (x4) core oligosaccharide lipid A transport via ABC system (periplasm to extracellular)
   ATP [cytosol] + (enterobacterial common antigen)x4 core oligosaccharide lipid A [periplasm] + H2O [cytosol] -> ADP [cytosol] + (enterobacterial common antigen)x4 core oligosaccharide lipid A [extracellular space] + H+ [cytosol] + Phosphate [cytosol]
   Genes: Y7U_RS16575 and Y7U_RS16580 and Y7U_RS16570 and Y7U_RS22150 and Y7U_RS22155

5. Lipid A core kinase (periplasm)
   Core oligosaccharide lipid A + Undecaprenyl diphosphate -> Core oligosaccharide lipid A diphosphate + Undecaprenyl phosphate  (periplasm)
   Genes: Y7U_RS11365

6. Core oligosaccharide lipid A diphosphate transport via ABC system (periplasm to extracellular)
   ATP [cytosol] + Core oligosaccharide lipid A diphosphate [periplasm] + H2O [cytosol] -> ADP [cytosol] + Core oligosaccharide lipid A diphosphate [extracellular space] + H+ [cytosol] + Phosphate [cytosol]
   Genes: Y7U_RS16575 and Y7U_RS16580 and Y7U_RS16570 and Y7U_RS22150 and Y7U_RS22155

7. Undecaprenyl phosphate transport (cytoplasm to periplasm)
   Undecaprenyl phosphate [periplasm] -> Undecaprenyl phosphate [cytosol]

8. Undecaprenyl phosphate-L-Ara4FN transferase
   Undecaprenyl phosphate + Uridine 5''-diphospho-{beta}-4-deoxy-4-formamido-L-arabinose -> Undecaprenyl phosphate-4-amino-4-formyl-L-arabinose + UDP  (cytosol)
   Genes: Y7U_RS11805

9. Undecaprenyl phosphate-L-Ara4FN formylase
   H2O + Undecaprenyl phosphate-4-amino-4-formyl-L-arabinose -> Formate + Undecaprenyl phosphate-4-amino-4-deoxy-L-arabinose  (cytosol)
   Genes: Y7U_RS11815

10. Transport (cytoplasm to periplasm)
   Undecaprenyl phosphate-4-amino-4-deoxy-L-arabinose [cytosol] -> Undecaprenyl phosphate-4-amino-4-deoxy-L-arabinose [periplasm]
   Genes: Y7U_RS11825 and Y7U_RS11830

11. 4-amino-4-deoxy-L-arabinotransferase (LPS lipid A modification, periplasmic face of membrane))
   Core oligosaccharide lipid A + Undecaprenyl phosphate-4-amino-4-deoxy-L-arabinose -> 4-Amino-4-deoxy-L-arabinose modified core oligosaccharide lipid A + Undecaprenyl phosphate  (periplasm)
   Genes: arnT [Y7U_RS11820]

12. Arabinose modified core oligosaccharide lipid A transport via ABC system (periplasm to extracellular)
   4-Amino-4-deoxy-L-arabinose modified core oligosaccharide lipid A [periplasm] + ATP [cytosol] + H2O [cytosol] -> 4-Amino-4-deoxy-L-arabinose modified core oligosaccharide lipid A [extracellular space] + ADP [cytosol] + H+ [cytosol] + Phosphate [cytosol]
   Genes: Y7U_RS16575 and Y7U_RS16580 and Y7U_RS16570 and Y7U_RS22150 and Y7U_RS22155

13. Enterobacterial common antigen polymerase (periplasm)
   2 Undecaprenyl-diphospho N-acetylglucosamine-N-acetylmannosaminuronate-N-acetamido-4,6-dideoxy-D-galactose -> (enterobacterial common antigen)x2 undecaprenyl-diphosphate + H+ + Undecaprenyl diphosphate  (periplasm)
   Genes: Y7U_RS18090 and Y7U_RS18135

14. Enterobacterial common antigen polymerase (periplasm)
   (enterobacterial common antigen)x2 undecaprenyl-diphosphate + Undecaprenyl-diphospho N-acetylglucosamine-N-acetylmannosaminuronate-N-acetamido-4,6-dideoxy-D-galactose -> (enterobacterial common antigen)x3 undecaprenyl-diphosphate + H+ + Undecaprenyl diphosphate  (periplasm)
   Genes: Y7U_RS18090 and Y7U_RS18135

15. KDO(2)-lipid IV A transport via ABC system (periplasm to extracellular)
   ATP [cytosol] + H2O [cytosol] + KDO(2)-lipid IV(A) [periplasm] -> ADP [cytosol] + H+ [cytosol] + KDO(2)-lipid IV(A) [extracellular space] + Phosphate [cytosol]
   Genes: Y7U_RS16575 and Y7U_RS16580 and Y7U_RS16570 and Y7U_RS22150 and Y7U_RS22155

16. 3-deoxy -D-manno-octulosonic -acid 8-phosphate synthase, EC 2.5.1.55
   D-Arabinose 5-phosphate + H2O + Phosphoenolpyruvate -> 3-Deoxy-D-manno-octulosonate 8-phosphate + Phosphate  (cytosol)
   Genes: Y7U_RS06335

17. 3-deoxy-manno-octulosonate-8-phosphatase, EC 3.1.3.45
   H2O + 3-Deoxy-D-manno-octulosonate 8-phosphate -> 3-Deoxy-D-manno-2-octulosonate + Phosphate  (cytosol)
   Genes: Y7U_RS16565

18. 3-deoxy-manno-octulosonate cytidylyltransferase, EC 2.7.7.38
   CTP + 3-Deoxy-D-manno-2-octulosonate -> CMP-3-deoxy-D-manno-octulosonate + Diphosphate  (cytosol)
   Genes: Y7U_RS04765

19. 3-deoxy-D-manno-octulosonic acid transferase, EC 2.4.99.12
   CMP-3-deoxy-D-manno-octulosonate + 2,3,2'3'-Tetrakis(beta-hydroxymyristoyl)-D-glucosaminyl-1,6-beta-D-glucosamine 1,4'-bisphosphate -> CMP + H+ + KDO-lipid IV(A)  (cytosol)
   Genes: Y7U_RS18950

20. 3-deoxy-D-manno-octulosonic acid transferase, EC 2.4.99.13
   CMP-3-deoxy-D-manno-octulosonate + KDO-lipid IV(A) -> CMP + H+ + KDO(2)-lipid IV(A)  (cytosol)
   Genes: Y7U_RS18950

21. Endotoxin Synthesis (lauroyl transferase), EC 2.3.1.241
   Dodecanoyl-ACP (n-C12:0ACP) + KDO(2)-lipid IV(A) -> Acyl carrier protein + KDO(2)-lipid IV(A) with laurate  (cytosol)
   Genes: Y7U_RS05510

22. UDP-N-acetylglucosamine acyltransferase, EC 2.3.1.129
   (R)-3-Hydroxytetradecanoyl-[acyl-carrier protein] + UDP-N-acetyl-D-glucosamine <-> Acyl carrier protein + UDP-3-O-(3-hydroxytetradecanoyl)-N-acetylglucosamine  (cytosol)
   Genes: Y7U_RS05710 and Y7U_RS00915

23. UDP-3-O-acetylglucosamine deacetylase, EC 3.5.1.108
   H2O + UDP-3-O-(3-hydroxytetradecanoyl)-N-acetylglucosamine -> Acetate + UDP-3-O-(3-hydroxytetradecanoyl)-D-glucosamine  (cytosol)
   Genes: lpxC [Y7U_RS00490]

24. UDP-3-O-(3-hydroxymyristoyl)glucosamine acyltransferase, EC 2.3.1.191
   (R)-3-Hydroxytetradecanoyl-[acyl-carrier protein] + UDP-3-O-(3-hydroxytetradecanoyl)-D-glucosamine -> Acyl carrier protein + H+ + UDP-2,3-bis(3-hydroxytetradecanoyl)glucosamine  (cytosol)
   Genes: lpxD [Y7U_RS00905]

25. Lipid A disaccaride synthase, EC 2.4.1.182
   2,3-Bis(3-hydroxytetradecanoyl)-beta-D-glucosaminyl 1-phosphate + UDP-2,3-bis(3-hydroxytetradecanoyl)glucosamine -> H+ + Lipid A Disaccharide + UDP  (cytosol)
   Genes: lpxB [Y7U_RS00920]

26. Tetraacyldisaccharide 4'kinase, EC 2.7.1.130
   ATP + Lipid A Disaccharide -> ADP + H+ + 2,3,2'3'-Tetrakis(beta-hydroxymyristoyl)-D-glucosaminyl-1,6-beta-D-glucosamine 1,4'-bisphosphate  (cytosol)
   Genes: lpxK [Y7U_RS04750]

27. UDP-sugar hydrolase, EC 3.6.1.54
   H2O + UDP-2,3-bis(3-hydroxytetradecanoyl)glucosamine -> 2 H+ + 2,3-Bis(3-hydroxytetradecanoyl)-beta-D-glucosaminyl 1-phosphate + UMP  (cytosol)
   Genes: Y7U_RS02685

28. Endotoxin Synthesis (myristoyl transferase), EC 2.3.1.243
   KDO(2)-lipid IV(A) with laurate + Myristoyl-ACP (n-C14:0ACP) -> Acyl carrier protein + KDO(2)-lipid (A)  (cytosol)
   Genes: Y7U_RS09745

29. Heptosyltransferase I (LPS core synthesis), EC 2.4
   ADP-L-glycero-D-manno-heptose + KDO(2)-lipid (A) -> ADP + H+ + Heptosyl-kdo2-lipidA  (cytosol)
   Genes: Y7U_RS19010

30. Heptosyltransferase II (LPS core synthesis), EC 2
   ADP-L-glycero-D-manno-heptose + Heptosyl-kdo2-lipidA -> ADP + H+ + Heptosyl-heptosyl-kdo2-lipidA  (cytosol)
   Genes: Y7U_RS19015

31. LPS heptose kinase I (LPS core synthesis)
   ATP + Heptosyl-heptosyl-kdo2-lipidA -> ADP + H+ + Phospho-heptosyl-heptosyl-kdo2-lipidA  (cytosol)
   Genes: Y7U_RS18965

32. Heptosyltransferase III (LPS core synthesis)
   ADP-L-glycero-D-manno-heptose + Phospho-heptosyl-heptosyl-kdo2-lipidA -> ADP + H+ + Heptosyl-phospho-heptosyl-heptosyl-kdo2-lipidA  (cytosol)
   Genes: Y7U_RS18955

33. LPS heptose kinase II (LPS core synthesis)
   ATP + Heptosyl-phospho-heptosyl-heptosyl-kdo2-lipidA -> ADP + H+ + Phospho-heptosyl-phospho-heptosyl-heptosyl-kdo2-lipidA  (cytosol)
   Genes: Y7U_RS18990

34. 3-deoxy-D-manno-octulosonic acid transferase III (LPS core biosynthesis)
   CMP-3-deoxy-D-manno-octulosonate + Phospho-heptosyl-phospho-heptosyl-heptosyl-kdo2-lipidA -> CMP + H+ + Kdo-phospho-heptosyl-phospho-heptosyl-heptosyl-kdo2-lipidA  (cytosol)
   Genes: Y7U_RS18995

35. Rhamnosyltransferase I (LPS core biosynthesis)
   DTDP-L-rhamnose + Kdo-phospho-heptosyl-phospho-heptosyl-heptosyl-kdo2-lipidA -> DTDP + H+ + Inner core oligosaccharide lipid A (E coli)  (cytosol)
   Genes: Y7U_RS18970

36. Glucosyltransferase I (LPS core synthesis)
   Inner core oligosaccharide lipid A (E coli) + UDPglucose -> Glucosyl-inner core oligosaccharide lipid A + H+ + UDP  (cytosol)
   Genes: Y7U_RS18960

37. Galactosyltransferase I (LPS core synthesis)
   Glucosyl-inner core oligosaccharide lipid A + UDPglucose -> Galactosyl-glucosyl-inner core oligosaccharide lipid A + H+ + UDP  (cytosol)
   Genes: Y7U_RS18975

38. Glucosyltransferase II (LPS core synthesis)
   Galactosyl-glucosyl-inner core oligosaccharide lipid A + UDPglucose -> Glucosyl-galactosyl-glucosyl-inner core oligosaccharide lipid A + H+ + UDP  (cytosol)
   Genes: Y7U_RS18980

39. Glucosyltransferase III (LPS core synthesis)
   Glucosyl-galactosyl-glucosyl-inner core oligosaccharide lipid A + UDPglucose -> Glucosyl-glucosyl-galactosyl-glucosyl-inner core oligosaccharide lipid A + H+ + UDP  (cytosol)
   Genes: Y7U_RS18985

40. Heptosyltransferase IV (LPS core synthesis), EC 2.4.1.56
   ADP-L-glycero-D-manno-heptose + Glucosyl-glucosyl-galactosyl-glucosyl-inner core oligosaccharide lipid A -> ADP + Core oligosaccharide lipid A + H+  (cytosol)
   Genes: Y7U_RS19000

41. Core oligosaccharide lipid A transport via ABC system (periplasm)
   ATP [cytosol] + Core oligosaccharide lipid A [cytosol] + H2O [cytosol] -> ADP [cytosol] + Core oligosaccharide lipid A [periplasm] + H+ [cytosol] + Phosphate [cytosol]
   Genes: Y7U_RS04745

42. Core oligosaccharide lipid A transport via ABC system (periplasm to extracellular)
   ATP [cytosol] + Core oligosaccharide lipid A [periplasm] + H2O [cytosol] -> ADP [cytosol] + Core oligosaccharide lipid A [extracellular space] + H+ [cytosol] + Phosphate [cytosol]
   Genes: Y7U_RS16575 and Y7U_RS16580 and Y7U_RS16570 and Y7U_RS22150 and Y7U_RS22155

43. Core oligosaccharide lipid A:hexadecanoate transferase (n-C16:0) (extracellular membrane)
   Core oligosaccharide lipid A + H+ + Hexadecanoate (n-C16:0) -> H2O + Hepta-acylated core oligosaccharide lipid A (E. coli)  (extracellular space)
   Genes: pagP [Y7U_RS03245]

44. O16 anitgen (x4) ligase (periplasm)
   Core oligosaccharide lipid A + (O16 antigen)x4 undecaprenyl diphosphate -> H+ + (O16 antigen)x4 core oligosaccharide lipid A + Undecaprenyl diphosphate  (periplasm)
   Genes: Y7U_RS19005

45. O16 antigen (x4) core oligosaccharide lipid A transport via ABC system (periplasm to extracellular)
   ATP [cytosol] + H2O [cytosol] + (O16 antigen)x4 core oligosaccharide lipid A [periplasm] -> ADP [cytosol] + H+ [cytosol] + (O16 antigen)x4 core oligosaccharide lipid A [extracellular space] + Phosphate [cytosol]
   Genes: Y7U_RS16575 and Y7U_RS16580 and Y7U_RS16570 and Y7U_RS22150 and Y7U_RS22155

46. Lipid A transport via ABC system (periplasm)
   ATP [cytosol] + H2O [cytosol] + KDO(2)-lipid (A) [cytosol] -> ADP [cytosol] + H+ [cytosol] + KDO(2)-lipid (A) [periplasm] + Phosphate [cytosol]
   Genes: Y7U_RS04745

47. Lipid A transport via ABC system (periplasm to extracellular)
   ATP [cytosol] + H2O [cytosol] + KDO(2)-lipid (A) [periplasm] -> ADP [cytosol] + H+ [cytosol] + KDO(2)-lipid (A) [extracellular space] + Phosphate [cytosol]
   Genes: Y7U_RS16575 and Y7U_RS16580 and Y7U_RS16570 and Y7U_RS22150 and Y7U_RS22155

48. Lipid A:hexadecanoate transferase (n-C16:0) (extracellular membrane)
   H+ + Hexadecanoate (n-C16:0) + KDO(2)-lipid (A) -> H2O + Hepta-acylated KDO(2)-lipid (A)  (extracellular space)
   Genes: pagP [Y7U_RS03245]

49. Phosphoethanolamine transferase (c-C16:1)
   KDO(2)-lipid (A) + Phosphatidylethanolamine (dioctadec-11-enoyl, n-C18:1) -> 1,2-Diacyl-sn-glycerol (dioctadec-11-enoyl, n-C18:1) + Phosphoethanolamine KDO(2)-lipid (A)  (periplasm)
   Genes: Y7U_RS19415

50. Phosphoethanolamine lipid A transport via ABC system (periplasm to extracellular)
   ATP [cytosol] + Phosphoethanolamine KDO(2)-lipid (A) [periplasm] + H2O [cytosol] -> ADP [cytosol] + Phosphoethanolamine KDO(2)-lipid (A) [extracellular space] + H+ [cytosol] + Phosphate [cytosol]
   Genes: Y7U_RS16575 and Y7U_RS16580 and Y7U_RS16570 and Y7U_RS22150 and Y7U_RS22155

51. Phosphoethanolamine transferase (c-C16:1)
   KDO(2)-lipid (A) + Phosphatidylethanolamine (dihexadec-9enoyl, n-C16:1) -> 1,2-Diacyl-sn-glycerol (dihexadec-9-enoyl, n-C16:1) + Phosphoethanolamine KDO(2)-lipid (A)  (periplasm)
   Genes: Y7U_RS19415

52. Endotoxin Synthesis (palmitoleoyl ACP)
   Cis-hexadec-9-enoyl-[acyl-carrier protein] (n-C16:1) + KDO(2)-lipid IV(A) -> Acyl carrier protein + KDO(2)-lipid IV(A) with palmitoleoyl  (cytosol)
   Genes: Y7U_RS12445

53. Endotoxin Synthesis (myristoyl transferase)
   KDO(2)-lipid IV(A) with palmitoleoyl + Myristoyl-ACP (n-C14:0ACP) -> Acyl carrier protein + Cold adapted KDO(2)-lipid (A)  (cytosol)
   Genes: Y7U_RS09745

54. Lipid (cold) A transport via ABC system (periplasm)
   ATP [cytosol] + H2O [cytosol] + Cold adapted KDO(2)-lipid (A) [cytosol] -> ADP [cytosol] + H+ [cytosol] + Cold adapted KDO(2)-lipid (A) [periplasm] + Phosphate [cytosol]
   Genes: Y7U_RS04745

55. Cold lipid A transport via ABC system (periplasm to extracellular)
   ATP [cytosol] + H2O [cytosol] + Cold adapted KDO(2)-lipid (A) [periplasm] -> ADP [cytosol] + H+ [cytosol] + Cold adapted KDO(2)-lipid (A) [extracellular space] + Phosphate [cytosol]
   Genes: Y7U_RS16575 and Y7U_RS16580 and Y7U_RS16570 and Y7U_RS22150 and Y7U_RS22155

56. Rhamanosyl-N-acetylglucosamyl-undecaprenyl diphosphate O-acetyltransferase (LPS O16 antigen biosynthesis)
   Acetyl-CoA + Rhamanosyl-N-acetylglucosamyl-undecaprenyl diphosphate -> O-acetyl-rhamanosyl-N-acetylglucosamyl-undecaprenyl diphosphate + CoA  (cytosol)
   Genes: wbbJ

57. Glucosyltransferase I (LPS O16 antigen biosynthesis)
   O-acetyl-rhamanosyl-N-acetylglucosamyl-undecaprenyl diphosphate + UDPglucose -> Glucosyl-O-acetyl-rhamanosyl-N-acetylglucosamyl-undecaprenyl diphosphate + H+ + UDP  (cytosol)
   Genes: Y7U_RS10625

58. Galactofuranosyltransferase (LPS O16 antigen biosynthesis)
   Glucosyl-O-acetyl-rhamanosyl-N-acetylglucosamyl-undecaprenyl diphosphate + UDP-D-galacto-1,4-furanose -> Galactofuranosyl-glucosyl-O-acetyl-rhamanosyl-N-acetylglucosamyl-undecaprenyl diphosphate + H+ + UDP  (cytosol)
   Genes: Y7U_RS10635

59. Glucosyltransferase II (LPS O16 antigen biosynthesis)
   Galactofuranosyl-glucosyl-O-acetyl-rhamanosyl-N-acetylglucosamyl-undecaprenyl diphosphate + UDPglucose -> H+ + O16 antigen undecaprenyl diphosphate + UDP  (cytosol)

60. O16 antigen (flippase, cytoplasm to periplasm)
   O16 antigen undecaprenyl diphosphate [cytosol] -> O16 antigen undecaprenyl diphosphate [periplasm]
   Genes: Y7U_RS10650

61. O16 antigen polymerase (periplasm)
   (O16 antigen)x2 undecaprenyl diphosphate + O16 antigen undecaprenyl diphosphate -> H+ + (O16 antigen)x3 undecaprenyl diphosphate + Undecaprenyl diphosphate  (periplasm)
   Genes: Y7U_RS10640 and Y7U_RS10600

62. O16 antigen polymerase (periplasm)
   (O16 antigen)x3 undecaprenyl diphosphate + O16 antigen undecaprenyl diphosphate -> H+ + (O16 antigen)x4 undecaprenyl diphosphate + Undecaprenyl diphosphate  (periplasm)
   Genes: Y7U_RS10640 and Y7U_RS10600

63. O16 antigen polymerase (periplasm)
   2 O16 antigen undecaprenyl diphosphate -> H+ + (O16 antigen)x2 undecaprenyl diphosphate + Undecaprenyl diphosphate  (periplasm)
   Genes: Y7U_RS10640 and Y7U_RS10600

64. Sedoheptulose 7-phosphate isomerase, EC 5.3.1.28
   Sedoheptulose 7-phosphate -> D-Glycero-D-manno-heptose 7-phosphate  (cytosol)
   Genes: gmhA [Y7U_RS01135]

65. D-glycero-D-manno-heptose 7-phosphate kinase
   ATP + D-Glycero-D-manno-heptose 7-phosphate -> ADP + D-Glycero-D-manno-heptose 1,7-bisphosphate + H+  (cytosol)
   Genes: Y7U_RS15835

66. D-glycero-D-manno-heptose 1,7-bisphosphate phosphatase
   D-Glycero-D-manno-heptose 1,7-bisphosphate + H2O -> D-Glycero-D-manno-heptose 1-phosphate + Phosphate  (cytosol)
   Genes: Y7U_RS01015

67. D-glycero-D-manno-hepose 1-phosphate adenyltransferase, EC 2.7.7.70
   ATP + D-Glycero-D-manno-heptose 1-phosphate + H+ -> ADP-D-glycero-D-manno-heptose + Diphosphate  (cytosol)
   Genes: Y7U_RS15835

68. ADP-D-glycero-D-manno-heptose epimerase, EC 5.1.3.20
   ADP-D-glycero-D-manno-heptose -> ADP-L-glycero-D-manno-heptose  (cytosol)
   Genes: rfaD [Y7U_RS19020]

69. UDP-glucuronate C-4'' decarboxylase, EC 1.1.1.305
   NAD+ + UDP-D-glucuronate -> CO2 + NADH + UDP-4-keto-pyranose  (cytosol)
   Genes: Y7U_RS11810

70. UDP-4''-ketopentose:UDP-4-amino-4-deoxy-L-arabinose aminotransferase, EC 2.6.1.87
   L-Glutamate + UDP-4-keto-pyranose <-> 2-Oxoglutarate + Uridine 5''-diphospho-{beta}-4-deoxy-4-amino-L-arabinose  (cytosol)
   Genes: Y7U_RS11800

71. UDP-L-Ara4N formyltransferase, EC 2.1.2.13
   10-Formyltetrahydrofolate + Uridine 5''-diphospho-{beta}-4-deoxy-4-amino-L-arabinose -> H+ + 5,6,7,8-Tetrahydrofolate + Uridine 5''-diphospho-{beta}-4-deoxy-4-formamido-L-arabinose  (cytosol)
   Genes: Y7U_RS11810

Subsystem: Lipopolysaccharide Biosynthesis / Recycling